Reaction: Decanoyl-ACP (n-C10:0ACP) [side 1] = Decanoyl-ACP (n-C10:0ACP) [side 2]
Mass and charge balanced. Transport between compartments.
Compounds:
- Decanoyl-ACP (n-C10:0ACP) (MNXM90236; biggM:dcaACP)

The same reaction in each source database:
- BiGG: Decanoyl-ACP (n-C10:0ACP) [cytosol] = Decanoyl-ACP (n-C10:0ACP) [extracellular]
- BiGG: Decanoyl-ACP (n-C10:0ACP) [model boundary] = Decanoyl-ACP (n-C10:0ACP) [extracellular]

Names: 4-Hydroxy-benzyl alcohol exchange

Source identifiers: BiGG DCAACPt, BiGG EX_dcaACP_e
MetaNetX MNXR155688
